RTN4: pathway-derived functional interactions
Reactome functional interaction network. Organism: Homo sapiens.

RTN4 is acted on by [expression control] FOS, JUN, JUND, ZBTB7A.
RTN4 is functionally linked, without direction, to [same complex, shared input] ARHGDIA, LINGO1, NGFR, RHOA.
RTN4 is functionally linked, without direction, to [shared input] RTN4R.